GABRA5: pathway-derived functional interactions
Reactome functional interaction network. Organism: Homo sapiens.

- GABRA5 is functionally linked, without direction, to [predicted, same complex] GABRA3.
- GABRA5 is functionally linked, without direction, to [same complex, same reaction] GABARAP.
- GABRA5 is functionally linked, without direction, to [same complex, shared input] GPHN, NPTN, UBQLN1.
- GABRA5 is functionally linked, without direction, to [same complex] GABRA2, GABRA4, GABRB1, GABRB2, GABRB3, GABRG2, GABRG3, GABRQ.